Fenclonine (USAN/INN)
KEGG drug D04143

Properties:
Formula: C9H10ClNO2
Exact mass: 199.0400
Mol weight: 199.63

Efficacy:
Carcinoid syndrome treatment, Serotonin byosynthesis inhibitor

Cross-references:
CAS: 7424-00-2
PubChem: 47206090
LigandBox: D04143
NIKKAJI: J231.295F
